Target: ClC-6
Class: ion channel
Family: ClC family
Genes: human CLCN6; mouse Clcn6; rat Clcn6

Ligands:
- DIDS (channel blocker, non-selective; pIC50 3.0; human)